Reaction: NADH + H(+) + 3-bromo-2-oxopropanoic acid = 3-Bromolactate + NAD(+)
Mass and charge balanced.
Compounds:
- NADH (MNXM10; chebi:57945), C21H27N7O14P2, charge -2, SMILES NC(=O)C1=CN([C@@H]2O[C@H](COP(=O)([O-])OP(=O)([O-])OC[C@H]3O[C@@H](N4C=NC5=C4N=CN=C5N)[C@H](O)[C@@H]3O)[C@@H](O)[C@H]2O)C=CC1
- H(+) (MNXM1; mnx:PROTON), H, charge 1, SMILES [H+]
- 3-bromo-2-oxopropanoic acid (MNXM36352; chebi:95046), C3H3BrO3, charge 0, SMILES O=C(O)C(=O)CBr
- 3-Bromolactate (MNXM166132; sabiorkM:28063), C3H5BrO3, charge 0, SMILES O=C(O)C(O)CBr
- NAD(+) (MNXM8; chebi:57540), C21H26N7O14P2, charge -1, SMILES NC(=O)C1=CC=C[N+]([C@@H]2O[C@H](COP(=O)([O-])OP(=O)([O-])OC[C@H]3O[C@@H](N4C=NC5=C4N=CN=C5N)[C@H](O)[C@@H]3O)[C@@H](O)[C@H]2O)=C1

The same reaction in each source database:
- SABIO-RK: NADH + H+ + 3-Bromopyruvate = NAD+ + 3-Bromolactate

Names: D-lactate dehydrogenase
EC numbers: 1.1.1.28 (D-lactate dehydrogenase)
Source identifiers: SABIO-RK 12862
MetaNetX MNXR131548
